sesn1 (ZFIN:ZDB-GENE-040718-408)
GO-CAM causal activity model. Organism: Danio rerio.

Annotated activities:
- sesn1 acts causally upstream of or within determination of left/right symmetry [PMID 17038485]